Curated chemical-gene interactions, Comparative Toxicogenomics Database
Organism: Mus musculus

Interactions in context:
- the compound inhibits the reaction [INS protein results in increased activity of GYS2 protein] (PMID 28952001)
- the compound inhibits the reaction [INS protein results in decreased activity of PYGL protein] (PMID 28952001)
- 3-Pyridinecarboxylic acid, 1,4-dihydro-2,6-dimethyl-5-nitro-4-(2-(trifluoromethyl)phenyl)-, Methyl ester inhibits the reaction [the compound inhibits the reaction [Glucose results in increased secretion of INS1 protein]] (PMID 31332465)
- the compound inhibits the reaction [3-Pyridinecarboxylic acid, 1,4-dihydro-2,6-dimethyl-5-nitro-4-(2-(trifluoromethyl)phenyl)-, Methyl ester promotes the reaction [Glucose results in increased secretion of INS1 protein]] (PMID 31332465)
- the compound inhibits the reaction [Glucose results in increased secretion of INS1 protein] (PMID 31332465)
- the compound inhibits the reaction [Potassium Chloride results in increased secretion of INS1 protein] (PMID 31332465)
- Tolbutamide inhibits the reaction [the compound inhibits the reaction [Glucose results in increased secretion of INS1 protein]] (PMID 31332465)

Effects on cell and tissue processes:
- the compound inhibits the reaction [INS protein results in increased activation of protein kinase B activity], in Hepatocytes, Cells, Cultured (PMID 28952001)
- the compound inhibits the reaction [[Glucose affects calcium ion import] which results in increased import of Calcium], in Islets of Langerhans, Cells, Cultured (PMID 31332465)
- the compound inhibits the reaction [INS protein results in increased glucose homeostasis], in Hepatocytes, Cells, Cultured (PMID 28952001)
- the compound results in decreased glucose homeostasis, in Hepatocytes, Cells, Cultured (PMID 28952001)
- the compound inhibits the reaction [INS protein results in increased positive regulation of glycogen biosynthetic process], in Hepatocytes, Cells, Cultured (PMID 28952001)

Compound: methylarsonite (MeSH C501996)
